A lipid-related gene of Danio rerio (LIPID MAPS Proteome Database).

Similarity: Belongs to the nuclear hormone receptor family.
Similarity: Contains nuclear receptor DNA-binding domain.
GO function: ligand-activated sequence-specific DNA binding RNA polymerase II transcription factor activity (IEA); sequence-specific DNA binding (IEA); steroid hormone receptor activity (IEA); zinc ion binding (IEA)
GO component: nucleus (IEA)
Domains: NURR_rcpt; Nuc_orph_rcpt; Nuclear hormone receptor, ligand-binding; Nuclear hormone receptor, ligand-binding, core; Steroid hormone receptor; Zinc finger, NHR/GATA-type; Zinc finger, nuclear hormone receptor-type

Name of this entry: nr4a2a, nuclear receptor subfamily 4, group A, member 2a (Danio rerio).